# acyl-CoA:NAD+ trans-2-oxidoreductase
KEGG reaction R00384

## Equation
Acyl-CoA + NAD+ <=> trans-2,3-Dehydroacyl-CoA + NADH + H+

## Compounds
NAD+ (C00003, C21H28N7O14P2)
NADH (C00004, C21H29N7O14P2)
Acyl-CoA (C00040, C22H35N7O17P3SR)
H+ (C00080, H)
trans-2,3-Dehydroacyl-CoA (C00658, C24H37N7O17P3SR)

## Substrate-product pairs
NAD+ / NADH (RC00001)

## Enzymes
trans-2-enoyl-CoA reductase (NAD+) (EC 1.3.1.44)

## Comment
general reaction

## Cross-references
RHEA: 18180
